Target: UCP1
Organism: Homo sapiens
Identifier: P25874
Protein name: Mitochondrial brown fat uncoupling protein 1

Regulation collected from pathway and interaction resources:
- Signalling regulators without a cited paper, each activates UCP1: ATP5F1A, ATP5F1D, ATP5F1E, ATP5PO, MT-ATP6 [KEGG-MEDICUS]; PPARA, PPARD, PPARG, RXRA, RXRB, RXRG [Wang]
- PPARG (Peroxisome proliferator-activated receptor gamma) induces transcription of UCP1 [DoRothEA-A, ExTRI, KEGG, NTNU.Curated, RegNetwork, SIGNOR, TRED, DoRothEA confidence A; PMID 10529360, 11829740, 11875072, 12525499, 12807871, 23554809, 32991581, 8668156]
- PPARA (Peroxisome proliferator-activated receptor alpha) activates (majority of sources) or inhibits UCP1 [ExTRI, GEREDB, KEGG, NTNU.Curated, RegNetwork, TRED, TRRUST, DoRothEA confidence A; PMID 10529360, 10873645, 11050084, 11875072, 19194461]
- CEBPA (CCAAT/enhancer-binding protein alpha) induces transcription of UCP1 [ExTRI, NTNU.Curated, TFactS; PMID 12525499, 15762841, 9840461]
- CEBPB (CCAAT/enhancer-binding protein beta) induces transcription of UCP1 [GEREDB, TFactS; PMID 15762841, 19491401]
- CEBPD (CCAAT/enhancer-binding protein delta) induces transcription of UCP1 [TFactS; PMID 15762841]
- E2F4 (Transcription factor E2F4) regulates transcription of UCP1 [HTRIdb; PMID 17531812]
- EGR1 (Early growth response protein 1) induces transcription of UCP1 [ExTRI, NTNU.Curated; PMID 18780286]
- FOXA3 (Hepatocyte nuclear factor 3-gamma) represses transcription of UCP1 [Pavlidis2021; PMID 25225406]
- FOXO1 (Forkhead box protein O1) represses transcription of UCP1 [ExTRI, GEREDB, NTNU.Curated; PMID 18162510]
- KDM3B (Lysine-specific demethylase 3B) induces transcription of UCP1 [KEGG, SIGNOR; PMID 19194461]
- MYC (Myc proto-oncogene protein) induces transcription of UCP1 [DoRothEA-A, HTRI, HTRIdb, RegNetwork, TRED, DoRothEA confidence A; PMID 12695333]
- PPARGC1A (Peroxisome proliferator-activated receptor gamma coactivator 1-alpha) induces transcription of UCP1 [KEGG, NTNU.Curated; PMID 12807871]
- RXRA (Retinoic acid receptor RXR-alpha) induces transcription of UCP1 [NTNU.Curated; PMID 11829740]
- SRF (Serum response factor) induces transcription of UCP1 [ExTRI, NTNU.Curated; PMID 18780286]
- VDR (Vitamin D3 receptor) induces transcription of UCP1 [ExTRI, TRRUST, DoRothEA confidence D; PMID 23906633]
- Transcription factors without a cited paper, each regulates transcription of UCP1: CREB1 [KEGG, RegNetwork, TRED, DoRothEA confidence A]
- Small molecules without a cited paper, each acts on UCP1: 2733335 [CancerDrugsDB]
- Binding partners, no direction known: ATF2 [KEGG]; ATF4 [KEGG]; CREB3 [KEGG]; PPARGC1B [KEGG]; RPS6 [KEGG]

Intercellular roles and location: intracellular, ion channel, receptor, transmembrane, transporter